Pathway figure: Influence of aphid infestation on the leaf content of amino acids and sugars
Paper: Redox Control of Aphid Resistance through Altered Cell Wall Composition and Nutritional Quality. Brwa Rasool, et al. Plant Physiol. 2017 Sep;175(1):259-271. PMC5580759, F5

Caption: Influence of aphid infestation on the leaf content of amino acids and sugars. Bar charts indicate the relative concentrations of amino acids and sugars altered significantly in abundance in leaves in response to aphid infestation and refer to antisense TAO, wild-type (WT), and sense PAO plants as indicated. Black bars indicate concentration in the absence of aphids, and white bars indicate concentration in the presence of aphids; data are represented as means ± se (n = 3). The figure indicates compartmentation and metabolic relationships between different compounds, and presumed transporters are indicated as purple circles. 3-PGA, 3-Phosphoglycerate; TP, triose phosphates; E4P, erythrose-4-phosphate; C5, five-carbon Calvin pathway intermediates; PEP, phosphoenolpyruvate; Pyr, pyruvate; AcCoA, acetyl-CoA; OAA, oxaloacetate; α-KG, α-ketoglutarate; GABA, γ-aminobutyrate; TCA, tricarboxylic acid. Amino acids are indicated according to their standard three-letter abbreviations.
